Drug group: Acetophenazine
KEGG drug group DG00878

[Class]
* Neuropsychiatric agent
* DG03200  Antipsychotic agent
* DG01905  Phenothiazine antipsychotics

[Members]
* C06807  Acetophenazine
* D00788  Acetophenazine maleate (USAN)

[Comment]
* ATC code: N05AB07
